Pathway figure: This figure illustrates how intestinal microbial metabolites (primarily SCFAs and tryptophan metabolites) from horses and donkeys influence immune responses through various signaling pathways
Paper: Gut microbiome regulation in equine animals: current understanding and future perspectives. Fenglin Li, et al. Front Microbiol. 2025;16(NA). PMC12504203, F5
Candidate Homo sapiens genes, from OCR of the figure and alias matching: AHR, AN, HDAC9, HDAC1, HDAC2, HDAC3, HDAC8, HDAC4, HDAC5, HDAC7, HDAC6, HDAC10, SIRT1, SIRT2, SIRT3, SIRT4, SIRT5, SIRT6, SIRT7, HDAC11, FZD4, NMUR1, LPAR3, LGR6, MRGPRX3, MRGPRX4, GPR151, OXER1, GPRC6A, MRGPRX1, VN1R17P, GPR166P, GRM1, GRM2, GRM3, GRM4, GRM5, GRM6, GRM7, GRM8, CASR, GABBR1, GABBR2, GPR156, GPR158, GPR179, GPRC5A, GPRC5B, GPRC5C, GPRC5D, TGFB1, TGFB2, TGFB3, NAAA, FFAR2, IL22, HCAR2, IL18, IL10

Caption: This figure illustrates how intestinal microbial metabolites (primarily SCFAs and tryptophan metabolites) from horses and donkeys influence immune responses through various signaling pathways. The diagram shows several key pathways: the mTOR-S6K pathway affecting T cells (Effector T cells and Treg cells), the butyric acid pathway working through GPR43 and GPR109A receptors to produce IL-1β and IL-10 respectively, and the indoleacetic acid pathway activating AHR to stimulate lymphocytes and IL-22 production, ultimately enhancing antimicrobial defense and T cell differentiation. The figure is created with BioRender.com
